Fibrin (loose)

Organism: Homo sapiens

Reactions it takes part in
Fibrinogen => Fibrin (loose); catalysed by Thrombin
Fibrin (loose) => Fibrin (mesh); catalysed by Coagulation factor XIIIa

Subunits
Fibrinogen alpha chain (FGA, UniProt P02671)
Fibrinogen beta chain (FGB, UniProt P02675)
Fibrinogen gamma chain (FGG, UniProt P02679). Fibrinogen has a double function:yielding monomers that polymerize into fibrin and acting as a cofactor in platelet aggregation